CGSSp9BS68_05576 regulon
Streptococcus pneumoniae SP9-BS68, Abasy Atlas

Targets (14):
- CGSSp9BS68_07027, galactokinase
- acpP, acyl carrier protein
- CGSSp9BS68_02043, acetyl-CoA carboxylase subunit beta
- CGSSp9BS68_07022, iron-compound ABC transporter, ATP-binding protein
- CGSSp9BS68_07017, iron-compound ABC transporter, permease protein
- CGSSp9BS68_02048, acetyl-CoA carboxylase, carboxyl transferase, alpha subunit
- CGSSp9BS68_07012, iron-compound ABC transporter, permease protein
- fabG, 3-ketoacyl-(acyl-carrier-protein) reductase
- CGSSp9BS68_05571, sensory box sensor histidine kinase
- fabZ, (3R)-hydroxymyristoyl ACP dehydratase
- CGSSp9BS68_02038, biotin carboxylase subunit
- CGSSp9BS68_02003, enoyl-(acyl-carrier-protein) reductase
- CGSSp9BS68_02028, acetyl-CoA carboxylase biotin carboxyl carrier protein subunit
- CGSSp9BS68_05576, DNA-binding response regulator
